EC 3.4.21.9: enteropeptidase (BRENDA) (part 2 of 4)
Reaction: Activation of trypsinogen by selective cleavage of Lys6-/-Ile bond
Thermal stability in Homo sapiens: 60 °C (purified recombinant enteropeptidase light chain wild-type and N6D/G21D/G22D/N141D/K209E mutant enteropeptidase light chains show 60% remaining activity) [Simeonov 2011]; 65 °C (purified recombinant enteropeptidase light chain wild-type and mutant C112S show 10% remaining activity, the purified recombinant N6D/G21D/G22D/N141D/K209E mutant enteropeptidase light chain shows 20% activity remaining) [Simeonov 2011]; 70 °C (purified recombinant enteropeptidase light chain wild-type and mutant C112S are inactivated, purified recombinant N6D/G21D/G22D/N141D/K209E mutant enteropeptidase light chain shows 20% activity remaining) [Simeonov 2011]
Stability in Homo sapiens: highly resistant to detergent to triton X-100, tween 20 and SDS [Gasparian 2006]
Storage in Homo sapiens: 100% activity during storage at 20°C for at least for 1.5 years [Gasparian 2006]
Crystal structure in Homo sapiens: hanging drop vapor diffusion method, using 20% (w/v) polyethylene glycol 10000, 0.1 M HEPES, pH 7.5 [Simeonov 2012]
Cloning in Homo sapiens: expression of light chain of enteropeptidase in Escherichia coli BL21(DE3) in both soluble and insoluble form [Gasparian 2003]; expression as fusion protein with thioredoxin in Escherichia coli [Gasparian 2006]; the synthetic gene encoding human enteropeptidase light chain with His-tag added at the C-terminus to facilitate protein purification is cloned into Pichia pastoris expression plasmids under the control of an inducible AOX1 or constitutive promoters GAP and AAC [Pepeliaev 2011]; recombinant expression of enteropeptidase light chain as thioredoxin-fusion protein in Escherichia coli strain BL21(DE3) in aggregated form, subcloning in Escherichia coli strain DH5alpha [Simeonov 2011]; expressed in Escherichia coli strain BL21(DE3) and on M13 filamentous bacteriophage [Gasparian 2013]; expressed in Pichia pastoris [Jirickova 2015]; expressed in Pichia pastoris X-33 strain [Smith 2013]; expressed in Escherichia coli BL21(DE3) codon plus RIL hEPL sc C122S cells [Simeonov 2012]; expressed in Pichia pastoris strain Y11430 [Melicherova 2017]; expressed in Escherichia coli BL21(DE3) cells with maltose binding protein tag [Niu 2015]
Purification in Homo sapiens: solubilization of inclusion bodies with 6 M guanidine-HCl, affinity chromatography on STI-agarose [Gasparian 2006]; refolded, soluble, and detagged recombinant enteropeptidase light chain by affinity chromatography on soybean trypsin inhibitor agarose [Simeonov 2011]; soybean trypsin inhibitor-agarose column chromatography, and gel filtration [Smith 2013]; STI-agarose column chromatography and Superdex 200 gel filtration [Simeonov 2012]; HiTrap Q column chromatography [Melicherova 2017]; amylose affinity column chromatography [Niu 2015]
Renaturation in Homo sapiens: recombinant expression of thioredoxin-fusion enteropeptidase light chain from aggregates in 3 M guanidine-HCl, pH 8.0, in Escherichia coli strain BL21(DE3) by dilution of the protein in 0.7 M arginine-HCl, pH 8.5, 15% v/v glycerol, 3 mM reduced glutathione, and 1 mM EDTA. After 72 h at 4°C the refolding solution is dialyzed for 8 h against 50 mM Tris-HCl, pH 8.0, to facilitate complete autocatalytic activation by cleaving the fusion tag [Simeonov 2011]; fast dilution method in 0.7 M arginine, 1 mM EDTA, 3 mM reduced glutathione, and 3 mM GSSG at pH 8.6 [Simeonov 2012]
Application in Homo sapiens: synthesis (the enzyme can be used for cleavage of fusion proteins due to its high specific activity) [Gasparian 2003]; medicine (human TRAIL is a candidate for clinical application in cancer therapy, activity is lost in some forms of recombinant TRAIL, refolding of thioredoxin/TRAIL and cleavage by enteropeptidase yield a biological active anticancer agent) [Gasparian 2007]; analysis (cellular libraries of peptide substrates, CLiPS, are used to study substrate specificities, fluorescent reporter substrates on the surface of Escherichia coli as N-terminal conjugates are used as whole-cell protease activity assays) [Boulware 2006]; molecular biology (the high specificity of the target site makes enterokinase an ideal tool for cleaving fusion proteins at defined cleavage sites) [Pepeliaev 2011]; biotechnology (enteropeptidase is a serine protease used in different biotechnological applications. For many applications the smaller light chain can be used to avoid the expression of the rather large holoenzyme) [Simeonov 2011]; molecular biology (the high degree of specificity exhibited by enteropeptidase makes it a suitable reagent for cleaving recombinant proteins to remove affinity or other tags. However often unwanted cleavages elsewhere in the protein occur during cleavage of fusions when high amount of enzyme is required) [Gasparian 2011]
Names used in Homo sapiens: EP 118-1035 [Mikhailova 2005]; natural enteropeptidase [Mikhailova 2005]; enterokinase [Nemoda 2005, Pepeliaev 2011, Gasparian 2011, Jirickova 2015, Prohaska 2012, Smith 2013, Melicherova 2017, Niu 2015, Hayashi 2018]; human enteropeptidase [Nemoda 2005]; enteropeptidase [Gasparian 2006, Gasparian 2007, Boulware 2006]; enteropeptidase light chain (L-HEP) [Gasparian 2006, Gasparian 2007]; enteropeptidase (EP light chain) [Mikhailova 2007]; HEK [Makarova 2010]; HEP [Gasparian 2011]; L-HEP (enteropeptidase catalytic subunit) [Gasparian 2013]; L-HEP (catalytic subunit) [Ostapchenko 2012]; L-HEK (catalytic subunit) [Jirickova 2015]; PRSS7 [Prohaska 2012]; TMPRSS15 [Prohaska 2012, Hayashi 2018]; EPL (catalytic subunit) [Smith 2013]; EKL [Melicherova 2017]; EKL (enterokinase light chain) [Niu 2015]

Protein in Bos taurus: studied in [Grant 1984, Light 1984, Fonseca 1983, Light 1980, Liepnieks 1979, Anderson 1977, Lu 1999, Lu 1997, Light 1989, Vozza 1996, Collins-Racie 1995, Yuan 2002, Fang 2004, Mikhailova 2004, Huang 2004, Nemoda 2005, Peng 2004, Gasparian 2006, Kubitzki 2008, Huang 2007, Kubitzki 2009, Makarova 2010, Chun 2011, Gasparian 2011, Ostapchenko 2012]; studied in [Wang 2019]; Q6B4R4 (chinese northern yellow bovine) [Tan 2007]; Q6B4R4 [Mikhailova 2007]; TMPRSS15 (P98072) [Kim 2008]; R4QR01 (catalytic subunit; subspecies Bos taurus indicus) [Azhar 2015]
Natural substrates and products in Bos taurus: Trypsinogen + H2O -> ? [Grant 1984, Mikhailova 2004]; Trypsinogen + H2O -> ? (initiates activation of pancreatic hydrolases by cleaving and activating trypsinogen) [Lu 1999]; Trypsinogen + H2O -> ? (physiological activator of trypsinogen) [Light 1989]; Trypsinogen + H2O -> ? (the enzyme plays a key role in initiating the proteolytic digestion cascade in duodenum by converting trypsinogen to trypsin) [Collins-Racie 1995]; enterokinase light chain is a serine protease that recognizes Asp-Asp-Asp-Asp-Lys, D4K, sequence and cleaves the C-terminal peptide bond of the lysine residue [Chun 2011]; trypsinogen + H2O -> trypsin + ? (cleavage after the sequence DDDDK) [Ostapchenko 2012]; trypsinogen + H2O -> trypsin + ? [Azhar 2015]
Substrates and products in Bos taurus: benzoyl-Arg ethyl ester + H2O -> benzoyl-Arg + ethanol [Grant 1984, Fonseca 1983, Liepnieks 1979]; Gly-Asp-Asp-Asp-Asp-Lys-2-naphthylamide + H2O -> Gly-Asp-Asp-Asp-Asp-Lys + 2-naphthylamine [Grant 1984, Lu 1997, Yuan 2002, Peng 2004, Kubitzki 2008, Kubitzki 2009, Chun 2011, Gasparian 2011]; Nalpha-acetyltrypsinogen + H2O -> Nalpha-acetylactivation peptides + trypsin [Grant 1984]; Tosyl-Arg methyl ester + H2O -> Tosyl-Arg + methanol [Grant 1984, Fonseca 1983, Liepnieks 1979]; tosyl-Lys methyl ester + H2O -> tosyl-Lys + methanol [Grant 1984, Fonseca 1983, Liepnieks 1979]; trypsinogen + H2O -> trypsin + ? [Grant 1984, Light 1984, Liepnieks 1979, Lu 1997]; the catalytic subunit retains the restricted specificity of intact enterokinase but the rate of activation of trypsinogen is much slower [Light 1984]; egg white lysozyme + H2O -> ? (egg white lysozyme from hen) [Light 1980]; susceptible bonds are either Lys or Arg. The preceding acidic residues could be either Asp, Glu, or carboxymethyl cysteine [Light 1980]; S-alkylated soybean trypsin inhibitor + H2O -> ? (limited proteolysis) [Light 1980]; S-carboxyamidomethyl derivative of bovine serum albumin + H2O -> ? (bovine serum albumin is resistant in its native state, somewhat susceptible as the S-carboxyamidomethyl derivative and highly susceptible as the S-carboxymethyl derivative) [Light 1980]; N2-benzoyl-L-Arg ethyl ester + H2O -> ? [Liepnieks 1979]; trypsinogen + H2O -> trypsin + ? (cleaved exclusively at the Lys6-Ile7-peptide bond) [Anderson 1977]; cleaves after Lys residues of peptidyl substrates that resemble trypsinogen activation peptides such as Val-(Asp)4-Lys [Lu 1999]; thiobenzyl benzyloxycarbonyl-L-lysinate + H2O -> ? [Lu 1999]; Val-Asp-Asp-Asp-Asp-Lys-2-naphthylamide + H2O -> ? [Lu 1999]; the enteropeptidase heavy chain has little influence on the recognition of small peptides, but strongly influences macromolecular substrate recognition [Lu 1997]; trypsinogen + H2O -> trypsin + ? (specificity for the sequence (Asp)4-Lys-Ile) [Light 1989]; the highly specific protease cleaves immediately after the carboxyl-terminal residue of the (Asp)4-Lys recognition sequence [Vozza 1996]; GST-vasostatin fusion protein + H2O -> ? [Fang 2004]; angiotensin II + H2O -> ? [Mikhailova 2004]; G5DKF(NO2)G + H2O -> ? [Mikhailova 2004]; GD4KF(NO2)G + H2O -> ? [Mikhailova 2004]; GD4KNfa + H2O -> ? [Mikhailova 2004]; LTAEEKA + H2O -> ? (Hb 2-8) [Mikhailova 2004]; MLTAEEKAA + H2O -> ? (Hb 1-9) [Mikhailova 2004]
Substrates and products in Bos taurus: PrAD4KP26 + H2O -> ? (fusion protein containing a modified protein A as a carrier and recoverin as a target protein) [Mikhailova 2004]; WDDKG + H2O -> ? [Mikhailova 2004]; WDDRG + H2O -> ? [Mikhailova 2004]; bovine trypsinogen + H2O -> ? [Nemoda 2005]; human cationic trypsinogen + H2O -> ? [Nemoda 2005]; Gly-Asp-Asp-Asp-Asp-Lys-naphthylamide + H2O -> naphthylamine + Gly-Asp-Asp-Asp-Asp-Lys (GD4K-na) [Gasparian 2006]; thioredoxin-human epidermal growth factor fusion protein + H2O -> thioredoxin + human epidermal growth factor (Trx/hEGF) [Gasparian 2006]; MUC1-IgG Fc + H2O -> MUC1 + IgG Fc (fusion protein) [Kubitzki 2008]; glutathione S-transferase-enterokinase + H2O -> enterokinase + glutathione S-transferase (GST-EK harboring an EK site) [Tan 2007]; GST-GFPuv + H2O -> GST + GFPuv (harboring an EK site between GST and the green fluorescent protein GFPuv) [Tan 2007]; trypsinogen + H2O -> trypsin [Tan 2007, Mikhailova 2007]; APFDDDDKIVGG + H2O -> ? (N-terminal dodecapeptides of human cationic trypsinogen) [Mikhailova 2007]; APFDDDDRIVGG + H2O -> ? [Mikhailova 2007]; APFDDDGKIVGG + H2O -> ? (N-terminal dodecapeptides of human pancreatitis-associated mutant variant of trypsinogen) [Mikhailova 2007]; APFDDDGRIVGG + H2O -> ? (N-terminal dodecapeptides of human cationic tryosinogen) [Mikhailova 2007]; Val-(Asp)2-(Ala)2-Lys-Ile-Val-Gly, Val-Ala-Asp-(Ala)2-Lys-Ile-Val-Gly, Val-(Asp)4-Lys-Ile-Val-Gly, Val-(Asp)4-Ala-Ile-Val-Gly and Val-(Asp)4-Glu-Ile-Val-Gly are not hydrolyzed [Kim 2008]; Val-(Ala)2-(Asp)2-Lys-Ile-Val-Gly + H2O -> Val-(Ala)2-(Asp)2-Lys + Ile-Val-Gly (109.3% relative activity) [Kim 2008]; Val-(Ala)2-Asp-Ala-Lys-Ile-Val-Gly + H2O -> Val-(Ala)2-Asp-Ala-Lys + Ile-Val-Gly (16.8% relative activity) [Kim 2008]; Val-(Ala)3-Asp-Lys-Ile-Val-Gly + H2O -> Val-(Ala)3-Asp-Lys + Ile-Val-Gly (75.6% relative activity) [Kim 2008]; Val-(Asp)2-Ala-Asp-Lys-Ile-Val-Gly + H2O -> Val-(Asp)2-Ala-Asp-Lys + Ile-Val-Gly (76.1% relative activity) [Kim 2008]; Val-(Asp)3-Ala-Lys-Ile-Val-Gly + H2O -> Val-(Asp)3-Ala-Lys + Ile-Val-Gly (16.3% relative activity) [Kim 2008]; Val-(Asp)3-Glu-Lys-Ile-Val-Gly + H2O -> Val-(Asp)3-Glu-Lys + Ile-Val-Gly (42.5% relative activity) [Kim 2008]; Val-(Asp)4-Arg-Ile-Val-Gly + H2O -> Val-(Asp)4-Arg + Ile-Val-Gly (115.2% relative activity) [Kim 2008]; Val-(Asp)4-Lys-Ile-Val-Gly + H2O -> Val-(Asp)4-Lys + Ile-Val-Gly (100% relative activity) [Kim 2008]; Val-Ala-(Asp)2-Ala-Lys-Ile-Val-Gly + H2O -> Val-Ala-(Asp)2-Ala-Lys + Ile-Val-Gly (4.3% relative activity) [Kim 2008]
Substrates and products in Bos taurus: Val-Ala-(Asp)3-Lys-Ile-Val-Gly + H2O -> Val-Ala-(Asp)3-Lys + Ile-Val-Gly (104.2% relative activity) [Kim 2008]; Val-Ala-Asp-Ala-Asp-Lys-Ile-Val-Gly + H2O -> Val-Ala-Asp-Ala-Asp-Lys + Ile-Val-Gly (48.1% relative activity) [Kim 2008]; Val-Asp-(Ala)2-Asp-Lys-Ile-Val-Gly + H2O -> Val-Asp-(Ala)2-Asp-Lys + Ile-Val-Gly (82.6% relative activity) [Kim 2008]; Val-Asp-(Ala)3-Lys-Ile-Val-Gly + H2O -> Val-Asp-(Ala)3-Lys + Ile-Val-Gly (7.1% relative activity) [Kim 2008]; Val-Asp-Ala-(Asp)2-Lys-Ile-Val-Gly + H2O -> Val-Asp-Ala-(Asp)2-Lys + Ile-Val-Gly (117.4% relative activity) [Kim 2008]; Val-Asp-Ala-Asp-Ala-Lys-Ile-Val-Gly + H2O -> Val-Asp-Ala-Asp-Ala-Lys + Ile-Val-Gly (21.1% relative activity) [Kim 2008]; mucin 1-IgG2a Fc + H2O -> mucin 1 + ? (cleavage of the mucin fusion protein) [Kubitzki 2009]; Gly-Asp-Asp-Asp-Asp-Lys-Ile-Val-Gly-Gly + H2O -> Gly-Asp-Asp-Asp-Asp-Lys + Ile-Val-Gly-Gly [Chun 2011]; Gly-Gly-Asp-Asp-Asp-Lys-Ile-Val-Gly-Gly + H2O -> Gly-Gly-Asp-Asp-Asp-Lys + Ile-Val-Gly-Gly [Chun 2011]; Gly-Gly-Gly-Asp-Asp-Lys-Ile-Val-Gly-Gly + H2O -> Gly-Gly-Gly-Asp-Asp-Lys + Ile-Val-Gly-Gly [Chun 2011]; Gly-Gly-Gly-Gly-Asp-Lys-Ile-Val-Gly-Gly + H2O -> Gly-Gly-Gly-Gly-Asp-Lys + Ile-Val-Gly-Gly [Chun 2011]; formyl-Ala-Phe-Arg-4-nitroanilide + H2O -> ? (a chromogenic peptide substrates) [Gasparian 2011]; formyl-Ala-Phe-Lys-4-nitroanilide + H2O -> ? (a chromogenic peptide substrates) [Gasparian 2011]; high degree of cleavage specificity is exhibited by enteropeptidase [Gasparian 2011]; thiobenzyl benzyloxy-carbonyl-L-lysinate + H2O -> 3-carboxy-4-nitrophenoxide + ? [Gasparian 2011]; benzyl-L-Arg-2-naphthylamide + H2O -> ? [Ostapchenko 2012]; Gly-(L-Asp)4-L-Lys-2-naphthylamide + H2O -> Gly-Asp-Asp-Asp-Asp-Lys + 2-naphthylamine [Azhar 2015]; Gly-(L-Asp)4-L-Lys-2-naphthylamide + H2O -> Gly-(L-Asp)4-L-Lys + 2-naphthylamine [Wang 2019]
Metals and ions in Bos taurus: Ca2+ (optimal at 0.02mM, inhibitory at 10 mM) [Gasparian 2006]; Ca2+ (required) [Chun 2011, Gasparian 2011]
Inhibitors (-) in Bos taurus: Trypsin inhibitor [Light 1984]; Trypsin inhibitor (basic pancreatic trypsin inhibitor; Kunitz; soybean trypsin inhibitor) [Fonseca 1983]; Trypsin inhibitor (Kunitz) [Liepnieks 1979]; Val-(Asp)4-Lys-chloromethane [Lu 1999]; Trypsin inhibitor (bovine pancreatic trypsin inhibitor) [Light 1989]
KM in Bos taurus: 0.017 mM for Trypsinogen [Liepnieks 1979]; 0.001 mM for Trypsinogen (bovine guanidinated trypsinogen) [Anderson 1977]; 0.007 mM for Trypsinogen [Anderson 1977]; 0.05 mM for thiobenzyl benzyloxycarbonyl-L-lysinate (mutant enzyme R99A) [Lu 1999]; 0.1 mM for thiobenzyl benzyloxycarbonyl-L-lysinate (mutant enzyme K96A) [Lu 1999]; 0.12 mM for thiobenzyl benzyloxycarbonyl-L-lysinate [Lu 1999]; 0.12 mM for thiobenzyl benzyloxycarbonyl-L-lysinate (mutant enzyme R97A) [Lu 1999]; 0.14 mM for thiobenzyl benzyloxycarbonyl-L-lysinate (mutant enzyme R98A) [Lu 1999]; 0.61 mM for Gly-Asp-Asp-Asp-Asp-Lys-2-naphthylamide [Lu 1999]; 0.66 mM for Gly-Asp-Asp-Asp-Asp-Lys-2-naphthylamide (mutant enzyme K97A) [Lu 1999]; 0.77 mM for Gly-Asp-Asp-Asp-Asp-Lys-2-naphthylamide (mutant enzyme K98A) [Lu 1999]; 1.25 mM for Gly-Asp-Asp-Asp-Asp-Lys-2-naphthylamide (mutant enzyme K96A) [Lu 1999]; 0.0056 mM for Trypsinogen (pH 5.6) [Lu 1997]; 0.007 mM for Trypsinogen (bovine trypsinogen) [Lu 1997]; 0.22 mM for Gly-Asp-Asp-Asp-Asp-Lys-2-naphthylamide [Lu 1997]; 1.2 mM for Trypsinogen (pH 8.4) [Lu 1997]; 0.17 mM for Gly-Asp-Asp-Asp-Asp-Lys-2-naphthylamide (pH 8.0, 25°C) [Yuan 2002]; 0.125 mM for PrAD4KP26 (in 0.1 M Tris-HCl buffer pH 8.0 at 37°C) [Mikhailova 2004]; 0.16 mM for GD4KF(NO2)G (in 0.1 M Tris-HCl buffer pH 8.0 at 37°C) [Mikhailova 2004]; 0.2 mM for GD4KNfa (in 0.1 M Tris-HCl buffer pH 8.0 at 37°C) [Mikhailova 2004]; 0.437 mM for G5DKF(NO2)G (in 0.1 M Tris-HCl buffer pH 8.0 at 37°C) [Mikhailova 2004]; 1.6 mM for WDDKG (in 0.1 M Tris-HCl buffer pH 8.0 at 37°C) [Mikhailova 2004]; 2.1 mM for WDDRG (in 0.1 M Tris-HCl buffer pH 8.0 at 37°C) [Mikhailova 2004]; 3.3 mM for angiotensin II (in 0.1 M Tris-HCl buffer pH 8.0 at 37°C) [Mikhailova 2004]; 4 mM for MLTAEEKAA (in 0.1 M Tris-HCl buffer pH 8.0 at 37°C) [Mikhailova 2004]; 4.2 mM for LTAEEKA (in 0.1 M Tris-HCl buffer pH 8.0 at 37°C) [Mikhailova 2004]; 1.2 mM for bovine trypsinogen (37 °C, 25 mM Tris-HCl pH 8.4, 10 mM CaCl2, 0. 4 mM ovomucoid, 0.3 nM enteropeptidase) [Nemoda 2005]; 1.5 mM for human cationic trypsinogen (37 °C, 100 mM Tris-HCl (pH 8.0), 1 mM CaCl2, 120 nM soybean trypsin inhibitor, 0.45 nM enteropeptidase) [Nemoda 2005]; 5.6 mM for bovine trypsinogen (21 °C, 50 mM sodium citrate pH 5.6, 1 nM enteropeptidase) [Nemoda 2005]; 0.141 mM for Gly-Asp-Asp-Asp-Asp-Lys-naphthylamide (in presence of 0.02 mM CaCl2) [Gasparian 2006]; 0.332 mM for Gly-Asp-Asp-Asp-Asp-Lys-naphthylamide (in presence of 1mM EDTA) [Gasparian 2006]
KM in Bos taurus: 0.147 mM for APFDDDDRIVGG (at 0.014-0.05 mM, holoenzyme) [Mikhailova 2007]; 0.3 mM for APFDDDGKIVGG (at 0.08-2 mM, holoenzyme) [Mikhailova 2007]; 0.353 mM for APFDDDDKIVGG (at 0.03-0.08 mM, holoenzyme) [Mikhailova 2007]; 0.907 mM for APFDDDDKIVGG (at 0.08-2 mM, holoenzyme) [Mikhailova 2007]; 1.06 mM for APFDDDDKIVGG (at 0.1-3 mM, holoenzyme) [Mikhailova 2007]; 1.41 mM for APFDDDDKIVGG (at 0.03-0.08 mM, EP light chain) [Mikhailova 2007]; 0.12 mM for thiobenzyl benzyloxy-carbonyl-L-lysinate (pH 8.4, 25°C) [Gasparian 2011]; 0.141 mM for Gly-Asp-Asp-Asp-Asp-Lys-2-naphthylamide (pH 8.4, 37°C) [Gasparian 2011]; 0.192 mM for formyl-Ala-Phe-Arg-4-nitroanilide (pH 8.4, 25°C) [Gasparian 2011]; 0.28 mM for formyl-Ala-Phe-Lys-4-nitroanilide (pH 8.4, 25°C) [Gasparian 2011]; 0.75 mM for Gly-(L-Asp)4-L-Lys-2-naphthylamide (pH and temperature not specified in the publication) [Azhar 2015]
kcat in Bos taurus: 6.3 s-1 for Trypsinogen [Liepnieks 1979]; 12 s-1 for tosyl-Arg methyl ester [Liepnieks 1979]; 12 s-1 for Tosyl-Lys methyl ester [Liepnieks 1979]; 53 s-1 for N2-benzoyl-L-Arg ethyl ester [Liepnieks 1979]; 0.005 s-1 for Trypsinogen (bovine guanidinated trypsinogen) [Anderson 1977]; 1.48 s-1 for Trypsinogen (bovine trypsinogen) [Anderson 1977]; 4.27 s-1 for Gly-Asp-Asp-Asp-Asp-Lys-2-naphthylamide [Lu 1999]; 17.1 s-1 for Gly-Asp-Asp-Asp-Asp-Lys-2-naphthylamide (mutant enzyme K96A) [Lu 1999]; 25.5 s-1 for Gly-Asp-Asp-Asp-Asp-Lys-2-naphthylamide (mutant enzyme K97A) [Lu 1999]; 39.1 s-1 for Gly-Asp-Asp-Asp-Asp-Lys-2-naphthylamide (mutant enzyme K98A) [Lu 1999]; 108 s-1 for thiobenzyl benzyloxycarbonyl-L-lysinate (mutant enzyme K96A) [Lu 1999]; 120 s-1 for thiobenzyl benzyloxycarbonyl-L-lysinate (mutant enzyme R99A) [Lu 1999]; 128 s-1 for thiobenzyl benzyloxycarbonyl-L-lysinate (mutant enzyme R97A) [Lu 1999]; 128 s-1 for thiobenzyl benzyloxycarbonyl-L-lysinate (mutant enzyme R98A) [Lu 1999]; 129 s-1 for thiobenzyl benzyloxycarbonyl-L-lysinate [Lu 1999]; 4 s-1 for Trypsinogen (pH 5.6) [Lu 1997]; 6.9 s-1 for Trypsinogen (pH 8.4) [Lu 1997]; 24.1 s-1 for Gly-Asp-Asp-Asp-Asp-Lys-2-naphthylamide [Lu 1997]; 20.8 s-1 for Gly-Asp-Asp-Asp-Asp-Lys-2-naphthylamide (pH 8.0, 25°C) [Yuan 2002]; 0.4 s-1 for angiotensin II (in 0.1 M Tris-HCl buffer pH 8.0 at 37°C) [Mikhailova 2004]; 0.49 s-1 for LTAEEKA (in 0.1 M Tris-HCl buffer pH 8.0 at 37°C) [Mikhailova 2004]; 0.54 s-1 for WDDKG (in 0.1 M Tris-HCl buffer pH 8.0 at 37°C) [Mikhailova 2004]; 0.68 s-1 for WDDRG (in 0.1 M Tris-HCl buffer pH 8.0 at 37°C) [Mikhailova 2004]; 0.97 s-1 for G5DKF(NO2)G (in 0.1 M Tris-HCl buffer pH 8.0 at 37°C) [Mikhailova 2004]; 0.97 s-1 for GD4KNfa (in 0.1 M Tris-HCl buffer pH 8.0 at 37°C) [Mikhailova 2004]; 0.99 s-1 for GD4KF(NO2)G (in 0.1 M Tris-HCl buffer pH 8.0 at 37°C) [Mikhailova 2004]; 2.62 s-1 for PrAD4KP26 (in 0.1 M Tris-HCl buffer pH 8.0 at 37°C) [Mikhailova 2004]; 16.67 s-1 for GD4KNfa (in 0.1 M Tris-HCl buffer pH 8.0 at 37°C) [Mikhailova 2004]; 17.33 s-1 for G5DKF(NO2)G (in 0.1 M Tris-HCl buffer pH 8.0 at 37°C) [Mikhailova 2004]; 17.83 s-1 for GD4KF(NO2)G (in 0.1 M Tris-HCl buffer pH 8.0 at 37°C) [Mikhailova 2004]; 25.17 s-1 for MLTAEEKAA (in 0.1 M Tris-HCl buffer pH 8.0 at 37°C) [Mikhailova 2004]; 4 s-1 for bovine trypsinogen (21 °C, 50 mM sodium citrate pH 5.6, 1 nM enteropeptidase) [Nemoda 2005]; 6.9 s-1 for bovine trypsinogen (37 °C, 25 mM Tris-HCl pH 8.4, 10 mM CaCl2, 0. 4 mM ovomucoid, 0.3 nM enteropeptidase) [Nemoda 2005]
kcat in Bos taurus: 8.8 s-1 for human cationic trypsinogen (37 °C, 100 mM Tris-HCl (pH 8.0), 1 mM CaCl2, 120 nM soybean trypsin inhibitor, 0.45 nM enteropeptidase) [Nemoda 2005]; 15.4 s-1 for formyl-Ala-Phe-Lys-4-nitroanilide (pH 8.4, 25°C) [Gasparian 2011]; 26.3 s-1 for formyl-Ala-Phe-Arg-4-nitroanilide (pH 8.4, 25°C) [Gasparian 2011]; 49.3 s-1 for Gly-Asp-Asp-Asp-Asp-Lys-2-naphthylamide (pH 8.4, 37°C) [Gasparian 2011]; 129 s-1 for thiobenzyl benzyloxy-carbonyl-L-lysinate (pH 8.4, 25°C) [Gasparian 2011]
kcat/KM in Bos taurus: 55 mM-1 s-1 for formyl-Ala-Phe-Lys-4-nitroanilide (pH 8.4, 25°C) [Gasparian 2011]; 137 mM-1 s-1 for formyl-Ala-Phe-Arg-4-nitroanilide (pH 8.4, 25°C) [Gasparian 2011]; 347 mM-1 s-1 for Gly-Asp-Asp-Asp-Asp-Lys-2-naphthylamide (pH 8.4, 37°C) [Gasparian 2011]; 969 mM-1 s-1 for thiobenzyl benzyloxy-carbonyl-L-lysinate (pH 8.4, 25°C) [Gasparian 2011]
Specific activity in Bos taurus: 1.36 µmol/min/mg [Anderson 1977]; 8000 µmol/min/mg (rEKL/His, Gly-Asp-Asp-Asp-Asp-Lys-beta-naphthylamide substrate) [Peng 2004]; 9000 µmol/min/mg (rEKL, Gly-Asp-Asp-Asp-Asp-Lys-beta-naphthylamide substrate) [Peng 2004]; 220 µmol/min/mg (thioredoxin-human epidermal growth factor fusion protein as substrate) [Gasparian 2006]
Function in Bos taurus: low enzyme concentrations protect hippocampal neurons against the death caused by 0.1 mM glutamate, via a proteinase activated receptor PAR1-dependent mechanism, while High concentrations of the enzyme causes the death of neurons mainly through necrosis [Makarova 2010]; enterokinase shows no strict cleavage site specificity because of sporadic cleavage at other sites, which consist of acidic and basic residues [Chun 2011]; improved efficiency of fusion proteins cleavage by enteropeptidase by substitution of the Lys residue by Arg in specific cleavage sequence (Asp)4-Lys. 3-6fold lower amounts of the catalytic subunit of enteropeptidase is required for 95% cleavage of Trx/TRAIL and Trx/FGF-2 fusions with (Asp)4-Arg cleavage sequence in comparison to native sequence (Asp)4-Lys. Reduced amount of non-specifically cleaved peptide fragments are observed during cleavage of (Asp)4-Lys/Arg mutated fusions [Gasparian 2011]; physiological function (the enzyme triggers the activation of the zymogens in pancreatic juice by converting trypsinogen into trypsin) [Azhar 2015]
Localisation in Bos taurus: membrane (bound) [Lu 1999, Chun 2011]; brush border membrane [Gasparian 2011]
Source tissue in Bos taurus: duodenum [Grant 1984, Anderson 1977, Mikhailova 2004, Tan 2007]; duodenum (duodenal mucosal fluid adhering to the intestinal wall) [Fonseca 1983]; duodenum (the enterokinase molecule from the mucosal fluid is identical with that found previously in the mucosal cells but differs from that in the intestinal contents) [Fonseca 1983]; duodenum (duodenal mucosa) [Liepnieks 1979]; duodenum (mucosa) [Chun 2011]; intestine [Gasparian 2011]; small intestine [Azhar 2015]
Post-translational modification in Bos taurus: side-chain modification [Grant 1984]; side-chain modification (35% carbohydrate) [Liepnieks 1979]; proteolytic modification (the zymogen proenteropeptidase is activated by trypsin) [Lu 1997]
Variants in Bos taurus: K99A (no cleavage of trypsinogen or Gly-(Asp)4-Lys-beta-naphthylamide and reduced rate of inhibition by Val-(Asp)4-Lys-chloromethane) [Lu 1999]; in order to produce more site-specific enterokinase light chain, EKL, several mutants are generated with substitutions at Tyr174 and Lys99 using the protein disulfide isomerase fusion system. Substitution of Tyr174 by basic residues confers higher specificity on EKL. Mutant enzyme substrate specificity and modeling, overview [Chun 2011]; Y174K (site-directed mutagenesis,) [Chun 2011]; Y174K/K99M (site-directed mutagenesis, the mutant does not form the active structure) [Chun 2011]; Y174K/K99Q (site-directed mutagenesis, the mutantion results in a more site-specific enterokinase light chain) [Chun 2011]; Y174R (site-directed mutagenesis,) [Chun 2011]; Y174R/K99M (site-directed mutagenesis, the mutant does not form the active structure) [Chun 2011]; Y174R/K99Q (site-directed mutagenesis, the mutant does not form the active structure) [Chun 2011]; improved efficiency of fusion proteins cleavage by enteropeptidase by substitution of the Lys residue by Arg in specific cleavage sequence (Asp)4-Lys [Gasparian 2011]
Subunits in Bos taurus: x * 57000 + x * 82000, SDS-PAGE in presence of 2-mercaptoethanol [Anderson 1977]; x * 145000, SDS-PAGE [Anderson 1977]; dimer [Light 1989]; heterodimer [Huang 2004, Gasparian 2011]
Molecular weight in Bos taurus: 57000 Da (x * 57000 + x * 82000, SDS-PAGE in presence of 2-mercaptoethanol) [Anderson 1977]; 82000 Da (x * 57000 + x * 82000, SDS-PAGE in presence of 2-mercaptoethanol) [Anderson 1977]; 145000 Da (x * 145000, SDS-PAGE) [Anderson 1977]; 150000 Da [Light 1989]; 43000 Da (SDS-PAGE, catalytic subunit of Chinese bovine enterokinase) [Fang 2004]; 65000 Da (SDS-PAGE, represents 28% of total protein) [Huang 2004]; 41000 Da (SDS-PAGE, recombinant enterokinase light chain) [Peng 2004]; 44000 Da (SDS-PAGE, His-tagged recombinant enterokinase light chain) [Peng 2004]; 26000 Da (SDS-PAGE, MALDI-TOF) [Tan 2007]
pH optimum in Bos taurus: 6 [Peng 2004]; 6 (immobilised enzyme on paramagnetic microspheres) [Kubitzki 2008]; 8 (free enzyme) [Kubitzki 2008]; 9 (immobilised enzyme on hexamethylamino Sepabeads) [Kubitzki 2008]; 8 (assay at) [Chun 2011]; 8.4 (assay at) [Gasparian 2011]
pH range in Bos taurus: 4.5-9.5 [Fang 2004]; 4-6.5 [Peng 2004]; 5-10 [Kubitzki 2008]
Temperature optimum in Bos taurus: 25 °C (immobilised enzyme on hexamethylamino Sepabeads or paramagnetic microspheres) [Kubitzki 2008]; 33 °C (free enzyme) [Kubitzki 2008]; 37 °C (assay at) [Chun 2011]; 25 °C (assay at, substrate thiobenzyl benzyloxy-carbonyl-L-lysinate) [Gasparian 2011]; 37 °C (assay at, substrate Gly-Asp-Asp-Asp-Asp-Lys-2-naphthylamide) [Gasparian 2011]
Temperature range in Bos taurus: 4-45 °C [Fang 2004]; 15-40 °C [Kubitzki 2008]
Thermal stability in Bos taurus: 60 °C (complete destruction of activity towards trypsinogen after 2 min, 60% loss of esterase activity after 8 min. Presence of 4 mM CaCl2 stabilizes both activities) [Anderson 1977]
Storage in Bos taurus: The free enzyme has a half life of 8 days at 23°C. The immobilised enzyme has a half life of 29 days at 23°C. The immobilised and glutardialdehyde treated enzyme has a half life of 36 days at 23°C. The free enzyme has a half life of 85 days at 4°C. The immobilised enzyme has a half life of 10 month at 4°C. [Kubitzki 2008]; 4°C, enzyme immobilized onto amine-modified magnetic nanoparticles, 30 days, 10% loss of activity [Wang 2019]; 4°C, free enzyme, 30 days, 25% loss of activity [Wang 2019]
Crystal structure in Bos taurus: crystal structure of the enteropeptidase catalytic domain to 2.3 A resolution in complex with the inhibitor Val-(Asp)4-Lys-chloromethane [Lu 1999]

References:
[Grant 1984] Grant, D.A.W.; Hermon-Taylor, J. Enterokinase (1984), Methods Enzym. Anal. , 3rd Ed. (Bergmeyer, H. U. , ed. ), 5, 143-155.
[Light 1984] Light, A.; Fonseca, P. The preparation and properties of the catalytic subunit of bovine enterokinase (1984), J. Biol. Chem., 259, 13195-13198.
[Fonseca 1983] Fonseca, P.; Light, A. The purification and characterization of bovine enterokinase from membrane fragments in the duodenal mucosal fluid (1983), J. Biol. Chem., 258, 14516-14520.
[Light 1980] Light, A.; Savithri, H.S.; Liepnieks, J.J. Specificity of bovine enterokinase toward protein substrates (1980), Anal. Biochem., 106, 199-206.
[Liepnieks 1979] Liepnieks, J.J.; Light, A. The preparation and properties of bovine enterokinase (1979), J. Biol. Chem., 254, 1677-1683.
[Anderson 1977] Anderson, L.E.; Walsh, K.A.; Neurath, H. Bovine enterokinase. Purification, specificity, and some molecular properties (1977), Biochemistry, 16, 3354-3360.
[Lu 1999] Lu, D.; Futterer, K.; Korolev, S.; Zheng, X.; Tan, K.; Waksman, G.; Sadler, J.E. Crystal structure of enteropeptidase light chain complexed with an analog of the trypsinogen activation peptide (1999), J. Mol. Biol., 292, 361-373.
[Lu 1997] Lu, D.; Yua, X.; Zheng, X.; Sadler, J.E. Bovine proenteropeptidase is activated by trypsin, and the specificity of enteropeptidase depends on the heavy chain (1997), J. Biol. Chem., 272, 31293-31300.
[Light 1989] Light, A.; Janska, G. Enterokinase (enteropeptidase): comparative aspects (1989), Trends Biochem. Sci., 14, 110-112.
[Vozza 1996] Vozza, L.A.; Wittwer, L.; Higgins, D.R.; Purcell, T.J.; Bergseid, M.; Collins-Racie, L.A.; LaVallie, E.R.; Hoeffler, J.P. Production of a recombinant bovine enterokinase catalytic subunit in the methylotrophic yeast Pichia pastoris (1996), Biotechnology, 14, 77-81.
[Collins-Racie 1995] Collins-Racie, L.A.; McColgan, J.M.; Grant, K.L.; DiBlasio-Smith, A.; McCoy, J.M.; LaVallie, E.R. Production of recombinant bovine enterokinase catalytic subunit in Escherichia coli using novel secretory fusion partner DsbA (1995), Biotechnology, 13, 982-987.
[Yuan 2002] Yuan, L.D.; Hua, Z.C. Expression, purification, and characterization of a biologically active bovine enterokinase catalytic subunit in Escherichia coli (2002), Protein Expr. Purif., 25, 300-304.
[Gasparian 2003] Gasparian, M.E.; Ostapchenko, V.G.; Schulga, A.A.; Dolgikh, D.A.; Kirpichnikov, M.P. Expression, purification, and characterization of human enteropeptidase catalytic subunit in Escherichia coli (2003), Protein Expr. Purif., 31, 133-139.
[Fang 2004] Fang, L.; Sun, Q.M.; Hua, Z.C. Expression of recombinant chinese bovine enterokinase catalytic subunit in P. pastoris and its purification and characterization (2004), Acta Biochim. Biophys. Sin., 36, 513-517.
[Mikhailova 2004] Mikhailova, A.G.; Likhareva, V.V.; Vaskovsky, B.V.; Garanin, S.K.; Onoprienko, L.V.; Prudchenko, I.A.; Chikin, L.D.; Rumsh, L.D. Study of secondary specificity of enteropeptidase in comparison with trypsin (2004), Biochemistry (Moscow), 69, 909-917.
[Mikhailova 2005] Mikhailova, A.G.; Likhareva, V.V.; Prudchenko, I.A.; Rumsh, L.D. Effect of calcium ions on enteropeptidase catalysis (2005), Biochemistry (Moscow), 70, 1129-1135.
[Huang 2004] Huang, H.; Zhao, Y.; Yi-ru, G. Prokaryotic expression of Chinese bovine enterokinase catalytic subunit (2004), Chin. Med. Sci., 117, 286-290.
[Nemoda 2005] Nemoda, Z.; Sahin-Toth, M. The tetra-aspartate motif in the activation peptide of human cationic trypsinogen is essential for autoactivation control but not for enteropeptidase recognition (2005), J. Biol. Chem., 280, 29645-29652.
[Peng 2004] Peng, L.; Zhong, X.; Ou, J.; Zheng, S.; Liao, J.; Wang, L.; Xu, A. High-level secretory production of recombinant bovine enterokinase light chain by Pichia pastoris (2004), J. Biotechnol., 108, 185-192.
[Gasparian 2006] Gasparian, M.E.; Ostapchenko, V.G.; Dolgikh, D.A.; Kirpichnikov, M.P. Biochemical characterization of human enteropeptidase light chain (2006), Biochemistry (Moscow), 71, 113-119.
[Kubitzki 2008] Kubitzki, T.; Noll, T.; Luetz, S. Immobilisation of bovine enterokinase and application of the immobilised enzyme in fusion protein cleavage (2008), Bioprocess Biosyst. Eng., 31, 173-182.
[Gasparian 2007] Gasparian, M.E.; Ostapchenko, V.G.; Yagolovich, A.V.; Tsygannik, I.N.; Chernyak, B.V.; Dolgikh, D.A.; Kirpichnikov, M.P. Overexpression and refolding of thioredoxin/TRAIL fusion from inclusion bodies and further purification of TRAIL after cleavage by enteropeptidase (2007), Biotechnol. Lett., 29, 1567-1573.
[Huang 2007] Huang, L.; Ruan, H.; Gu, W.; Xu, Z.; Cen, P.; Fan, L. Functional expression and purification of bovine enterokinase light chain in recombinant Escherichia coli (2007), Prep. Biochem. Biotechnol., 37, 205-217.
[Boulware 2006] Boulware, K.T.; Daugherty, P.S. Protease specificity determination by using cellular libraries of peptide substrates (CLiPS) (2006), Proc. Natl. Acad. Sci. USA, 103, 7583-7588.
[Tan 2007] Tan, H.; Wang, J.; Zhao, Z.K. Purification and refolding optimization of recombinant bovine enterokinase light chain overexpressed in Escherichia coli (2007), Protein Expr. Purif., 56, 40-47.
[Mikhailova 2007] Mikhailova, A.G.; Likhareva, V.V.; Teich, N.; Rumsh, L.D. The ways of realization of high specificity and efficiency of enteropeptidase (2007), Protein Pept. Lett., 14, 227-232.
[Kim 2008] Kim, Y.T.; Nishii, W.; Matsushima, M.; Inoue, H.; Ito, H.; Park, S.J.; Takahashi, K. Substrate specificities of porcine and bovine enteropeptidases toward the peptide Val-(Asp)4-Lys-Ile-Val-Gly and its analogs (2008), Biosci. Biotechnol. Biochem., 72, 905-908.
[Kubitzki 2009] Kubitzki, T.; Minoer, D.; Mackfeld, U.; Oldiges, M.; Noll, T.; Luetz, S. Application of immobilized bovine enterokinase in repetitive fusion protein cleavage for the production of mucin 1 (2009), Biotechnol. J., 4, 1610-1618.
[Makarova 2010] Makarova, A.M.; Gorbacheva, L.R.; Savinkova, I.V.; Mikhailova, A.G.; Rumsh, L.D.; Pinelis, V.G.; Strukova, S.M. Effect of enteropeptidase on survival of cultured hippocampal neurons under conditions of glutamate toxicity (2010), Biochemistry (Moscow), 75, 1153-1159.
[Chun 2011] Chun, H.; Joo, K.; Lee, J.; Shin, H.C. Design and efficient production of bovine enterokinase light chain with higher specificity in E. coli (2011), Biotechnol. Lett., 33, 1227-1232.
[Pepeliaev 2011] Pepeliaev, S.; Krahulec, J.; ?erny, Z.; Jilkova, J.; Tlusta, M.; Dostalova, J. High level expression of human enteropeptidase light chain in Pichia pastoris (2011), J. Biotechnol., 156, 67-75.
[Simeonov 2011] Simeonov, P.; Berger-Hoffmann, R.; Hoffmann, R.; Straeter, N.; Zuchner, T. Surface supercharged human enteropeptidase light chain shows improved solubility and refolding yield (2011), Protein Eng. Des. Sel., 24, 261-268.
[Gasparian 2011] Gasparian, M.E.; Bychkov, M.L.; Dolgikh, D.A.; Kirpichnikov, M.P. Strategy for improvement of enteropeptidase efficiency in tag removal processes (2011), Protein Expr. Purif., 79, 191-196.
[Gasparian 2013] Gasparian, M.E.; Bobik, T.V.; Kim, Y.V.; Ponomarenko, N.A.; Dolgikh, D.A.; Gabibov, A.G.; Kirpichnikov, M.P. Heterogeneous catalysis on the phage surface: Display of active human enteropeptidase (2013), Biochimie, 95, 2076-2081.
[Ostapchenko 2012] Ostapchenko, V.G.; Gasparian, M.E.; Kosinsky, Y.A.; Efremov, R.G.; Dolgikh, D.A.; Kirpichnikov, M.P. Dissecting structural basis of the unique substrate selectivity of human enteropeptidase catalytic subunit (2012), J. Biomol. Struct. Dyn., 30, 62-73.
[Jirickova 2015] Jirickova, K.; Gal, M.; Krahulec, J.; Hives, J. Electrochemical determination of basic biochemical properties of enzyme enterokinase (2015), Monatsh. Chem., 146, 755-759.
[Prohaska 2012] Prohaska, T.A.; Wahlmueller, F.C.; Furtmueller, M.; Geiger, M. Interaction of protein C inhibitor with the type II transmembrane serine protease enteropeptidase (2012), PLoS ONE, 7, e39262.
[Azhar 2015] Azhar, M.; Somashekhar, R. Production and purification of recombinant enteropeptidase expressed in an insect-baculovirus cell system (2015), Prep. Biochem. Biotechnol., 45, 268-278.
[Smith 2013] Smith, E.T.; Johnson, D.A. Human enteropeptidase light chain: bioengineering of recombinants and kinetic investigations of structure and function (2013), Protein Sci., 22, 577-585.
[Simeonov 2012] Simeonov, P.; Zahn, M.; Straeter, N.; Zuchner, T. Crystal structure of a supercharged variant of the human enteropeptidase light chain (2012), Proteins, 80, 1907-1910.
[Melicherova 2017] Melicherova, K.; Krahulec, J.; Safranek, M.; Liskova, V.; Hopkova, D.; Szeliova, D.; Turna, J. Optimization of the fermentation and downstream processes for human enterokinase production in Pichia pastoris (2017), Appl. Microbiol. Biotechnol., 101, 1927-1934 .
[Niu 2015] Niu, L.; Li, J.; Ji, X.; Yang, B. Efficient expression and purification of recombinant human enteropeptidase light chain in Escherichia coli (2015), Braz. Arch. Biol. Technol., 58, 216-221 .
[Wang 2019] Wang, J.H.; Tang, M.Z.; Yu, X.T.; Xu, C.M.; Yang, H.M.; Tang, J.B. Site-specific, covalent immobilization of an engineered enterokinase onto magnetic nanoparticles through transglutaminase-catalyzed bioconjugation (2019), Colloids Surf. B Biointerfaces, 177, 506-511 .
[Hayashi 2018] Hayashi, H.; Kubo, Y.; Izumida, M.; Takahashi, E.; Kido, H.; Sato, K.; Yamaya, M.; Nishimura, H.; Nakayama, K.; Matsuyama, T. Enterokinase enhances influenza A virus infection by activating trypsinogen in human cell lines (2018), Front. Cell. Infect. Microbiol., 8, 91 .